Equation: cannabigerolate + O2 = Delta(9)-tetrahydrocannabinolate + H2O2
Left side:
- cannabigerolate: CHEBI:66962; formula C22H31O4, charge -1; SMILES CCCCCc1cc(O)c(C/C=C(\C)CCC=C(C)C)c(O)c1C(=O)[O-]
- O2 [dioxygen]: CHEBI:15379; formula O2, charge 0; SMILES O=O
Right side:
- Delta(9)-tetrahydrocannabinolate [Δ9-tetrahydrocannabinolate]: CHEBI:66963; formula C22H29O4, charge -1; SMILES CCCCCc1cc2c(c(O)c1C(=O)[O-])[C@@H]1C=C(C)CC[C@H]1C(C)(C)O2
- H2O2 [hydrogen peroxide]: CHEBI:16240; formula H2O2, charge 0; SMILES OO
Reaction SMILES (left to right): CCCCCC1=CC(O)=C(C/C=C(\C)CCC=C(C)C)C(O)=C1C(=O)[O-].O=O>>[H][C@@]12/C=C(/C)CC[C@@]1([H])C(C)(C)OC1=C2C(O)=C(C(=O)[O-])C(CCCCC)=C1.[H]OO[H]
Status: approved, chemically balanced.

Enzymes curated in Swiss-Prot (1 proteins, 1 organisms):
- Cannabis sativa (Hemp) (Marijuana): THCAS (Q8GTB6; physiological direction left-to-right; experimental; PMID:15190053, PMID:17669365)

Literature: PMID:15190053, PMID:22766313, PMID:17669365, PMID:16511162

Enzyme classification: EC 1.21.3.7, tetrahydrocannabinolic acid synthase
Gene Ontology function: GO:0102778 delta9-tetrahydrocannabinolate synthase activity
Cross-references: MetaCyc RXN-7854; KEGG R12101
Comment: First described in: Taura F. et al First direct evidence for the mechanism of Delta1-tetrahydrocannabinolic acid biosynthesis. J. Am. Chem. Soc. 1995, 117, 9766-9767
Rhea entry RHEA:34135.
